DPH5-DT (Homo sapiens): relations recorded in Comparative Toxicogenomics Database

DPH5-DT is affected by lead(0) [PMID 37386098].